Organism: Yersinia pestis

Member: Undecaprenyl-phosphate alpha-N-acetylglucosaminyl 1-phosphate transferase, gene wecA (YPO3866), UniProt Q8ZAE1, EC 2.7.8.33
  di-trans,octa-cis-undecaprenyl phosphate + UDP-N-acetyl-alpha-D-glucosamine = N-acetyl-alpha-D-glucosaminyl-di-trans,octa-cis-undecaprenyl diphosphate + UMP [RHEA:28090]
  Cofactors: Mg(2+), Mn(2+)
  Location: Cell inner membrane; Multi-pass membrane protein
  Function: Catalyzes the transfer of the GlcNAc-1-phosphate moiety from UDP-GlcNAc onto the carrier lipid undecaprenyl phosphate (C55-P), yielding GlcNAc-pyrophosphoryl-undecaprenyl (GlcNAc-PP-C55).
  Evidence for the pathway: by sequence model

Pathway: LPS O-antigen biosynthesis (bacterial outer membrane biogenesis) in Yersinia pestis.
